Possible Homo sapiens genes, matched automatically to the figure's text: GIPC1, CASK, KIF1A, KIF17
Possible Mus musculus genes, matched automatically to the figure's text: Gipc1, Cask, Kif1a, Kif17

Caption: Model of the secretory pathways used by NMDARs. First, after their synthesis and export from the endoplasmic reticulum (ER), receptors travel through the Golgi before being inserted into vesicles and transported directly to the plasma membrane or transported into dendrites by vesicular transport by means of different complexes including the MAGUKs, exocyst and mPINS and kinesins. Alternatively, through an interaction with SAP97 and CASK, NMDAR can exit the ER, bypass the ERGIC pathway and travel in vesicles to dendritic Golgi outposts before reaching the membrane or the synapse.
Paper: ER to synapse trafficking of NMDA receptors. Martin Horak, et al. Front Cell Neurosci. 2014;8:394. PMC4245912, F2
Pathway figure: The secretory pathways used by NMDARs
